EC 4.1.99.3: deoxyribodipyrimidine photo-lyase (BRENDA) (part 5 of 11)
Reaction: cyclobutadipyrimidine (in DNA) = 2 pyrimidine residues (in DNA)

Protein in Vibrio cholerae serotype O1: studied in [Worthington 2003, Selby 2006, Sokolowsky 2010, Azizoglu 2013]; phrA (Q9KNA8), cry1 (Q9KR33) [Kavakli 2017]
Reaction and mechanism in Vibrio cholerae serotype O1: cyclobutadipyrimidine (in DNA) = 2 pyrimidine residues (in DNA) (reaction mechanisms of CPD DNA photolyase and cytochrome DASH, detailed overview) [Kavakli 2017]
Natural substrates and products in Vibrio cholerae serotype O1: cyclobutadipyrimidine in DNA -> 2 pyrimidine residues in DNA (DNA repair activity) [Worthington 2003]; cyclobutadipyrimidine (in DNA) -> 2 pyrimidine residues (in DNA) [Kavakli 2017]
Substrates and products in Vibrio cholerae serotype O1: cyclobutadipyrimidine in DNA -> 2 pyrimidine residues in DNA (specific for cyclobutane pyrimidine dimers) [Worthington 2003]; cyclobutadipyrimidine in DNA -> 2 pyrimidine residues in DNA (VcCry1 repairs the dimer but only in ssDNA) [Selby 2006]; cyclobutadipyrimidine in RNA -> 2 pyrimidine residues in RNA [Selby 2006]; cyclobutadipyrimidine in DNA -> ? (photolyase binds tighter to substrate than cryptochrome 1, binding constant is slightly sensitive to oxidation state) [Sokolowsky 2010]; cyclobutadipyrimidine (in DNA) -> 2 pyrimidine residues (in DNA) (the pyrimidine dimer is flipped out from the DNA helix into the central cavity, thereby coming within van der Waals contact distance of the FAD molecule. This central pocket is lined on one side with hydrophobic residues and with polar residues on the other, thus matching the asymmetric polarity of the thymidine dimer) [Kavakli 2017]; CmPHR2 and CmPHR5 specifically repair ssDNA, while the other CRY-DASH (CmPHR6) repairs neither (6-4) photoproduct nor CPD damage in ssDNA or dsDNA. Comparison of the binding constants for ssDNA and dsDNA of Vibrio cholerae CPD photolyase and CRY-DASH by surface plasmon resonance [Kavakli 2017]; comparison of the binding constants for ssDNA and dsDNA of Vibrio cholerae CPD photolyase and CRY-DASH by surface plasmon resonance [Kavakli 2017]
Cofactors in Vibrio cholerae serotype O1: FAD [Worthington 2003, Kavakli 2017]; folate [Worthington 2003]; FAD (the FAD binding region is required for the catalytic activity of DNA photolyase) [Azizoglu 2013]; 5,10-methenyltetrahydrofolate [Kavakli 2017]
Activators (+) in Vibrio cholerae serotype O1: FAD (FAD binding pocket is similar to that of photolyase) [Sokolowsky 2010]; FADH2 (FADH-/FADH reduction potential of the cryptochrome 1 is significantly higher than that of the photolyase at 164 mV vs normal hydrogen electrode, but it also increases upon substrate binding (to 195 mV vs normal hydrogen electrode) similar to what is observed in photolyase. FADH-/FADH reduction potential is insensitive to ATP binding) [Sokolowsky 2010]; reduction potential is unchanged in the presence of 120× molar excess of Mg-ATP [Sokolowsky 2010]
Inhibitors (-) in Vibrio cholerae serotype O1: azelastine [Azizoglu 2013]; clomifene [Azizoglu 2013]; desloratidine [Azizoglu 2013]; fenofibrate [Azizoglu 2013]; lornoxicam [Azizoglu 2013]; DNA repair protein photolyase as a model protein, because it is the most widely studied enzyme among its family members including photolyases and cryptochromes with a well-known three-dimensional structure, for characterization of interactions of the FAD region of photolyase with available drugs, which significant to determine the possible unknown effects of known drugs on the suppressor activity of human cryptosome on CLOCK. Cryptochromes act as negative transcriptional regulator of CLOCK in mammals. Molecular docking of drugs to the FAD region of Vibrio cholerae DNA photolyase, overview [Azizoglu 2013]; Prednisone [Azizoglu 2013]; rupatadine [Azizoglu 2013]; Triamcinolone [Azizoglu 2013]
Ki in Vibrio cholerae serotype O1: drug ligand binding follows pseudo-first-order kinetics, equivalent and independent for all binding sites, theoretical docking and dissociation constants, overview [Azizoglu 2013]
kcat in Vibrio cholerae serotype O1: 0.13 s-1 for cyclobutadipyrimidine in DNA (for dsDNA) [Sokolowsky 2010]; 0.23 s-1 for cyclobutadipyrimidine in DNA (for ssDNA) [Sokolowsky 2010]
Specific activity in Vibrio cholerae serotype O1: it is shown by in vitro and in vivo by photoreactivation assays and electrophoretic mobility shift assays that VcCry1, as a member of the Cry-DASH enzymes,is specific for cyclobutane pyrimidine dimers in ssDNA [Selby 2006]; it is shown that VcCry1 repairs photodimers in the deoxyribonucleotide homopolymers poly dU (uracil cyclobutane dimer) and poly dT much more efficiently than the dimers in the ribopolynucleotide homopolymer [Selby 2006]
Function in Vibrio cholerae serotype O1: evolution (the enzyme belongs to the photolyase/cryptochrome family of proteins, phylogenetic tree of the cryptochrome/photolyase family (CPF), unrooted phylogenetic tree. The cryptochrome/photolyase family (CPF) includes photoreceptors that perform different functions in different organisms. The class of the CPF known as CRY-DASHs is found in algae, bacteria, plants and animals. CRY-DASH proteins have photolyase activity. Because they specifically repair CPD photoproducts in single-stranded DNA (ssDNA) rather than double-stranded DNA (dsDNA), they are designated as ssDNA photolyases) [Kavakli 2017]; physiological function (CRY-DASH proteins have photolyase activity, photolyases repair Pyr<>Pyr dimers. Photolyases repair ultraviolet-induced DNA damage by a process known as photoreactivation using photons absorbed from the blue end of the light spectrum) [Kavakli 2017]
Variants in Vibrio cholerae serotype O1: immobilization of recombinant purified DNA photolyase using avidin-biotin-based immobilization method with neutravidin-modified BioCap chip as a sensor surface [Azizoglu 2013]
pH optimum in Vibrio cholerae serotype O1: 7.5 (assay at) [Selby 2006]
Storage in Vibrio cholerae serotype O1: -80°C [Sokolowsky 2010]
Cloning in Vibrio cholerae serotype O1: fusion protein with maltose-binding protein [Worthington 2003]; VcCry1 belonging to the cryptochrome/photolyase class of enzymes called Cry-DASH proteins is shown to be photolyases with high degree of specificity for cyclobutane pyrimidine dimers in ssDNA [Selby 2006]; expressed from Escherichia coli strain UNC523F transfected with the pUNC2002 plasmid [Sokolowsky 2010]; overexpression of the enzyme from VcPhr genes in pmal-c2x bacterial expression vector in Escherichia coli strain UNC 523 [Azizoglu 2013]
Purification in Vibrio cholerae serotype O1: isolated with a maltose binding domain, purified by ammonium sulfate precipitation and gel filtration [Sokolowsky 2010]
Application in Vibrio cholerae serotype O1: biotechnology (a new class of photolyases with specificity for cyclobutane pyrimidine dimers in ssDNA is defined. Members of these branch are found in bacteria, plants, and animals, and are designated Cry-DASH, because of the lack of significant photorepair activity on dsDNA) [Selby 2006]
Names used in Vibrio cholerae serotype O1: Cry-DASH [Selby 2006, Sokolowsky 2010, Kavakli 2017]; VcCry1 [Selby 2006, Kavakli 2017]; Cry1 [Sokolowsky 2010, Kavakli 2017]; cryptochrome 1 [Sokolowsky 2010]; DNA photolyase [Azizoglu 2013]; DNA repair protein photolyase [Azizoglu 2013]; photolyase [Azizoglu 2013]; VcPHR [Azizoglu 2013]; CPD photolyase [Kavakli 2017]; CRYPTOCHROME DASH [Kavakli 2017]; cytochrome DASH [Kavakli 2017]; phrA [Kavakli 2017]; ssDNA photolyase [Kavakli 2017]

Protein in Oryza sativa Japonica Group: PHR (Q6F6A2) (amino acid position 126 is Arg in cultivar Norin 1 and Gln in cultivar Sasanishiki) [Teranishi 2004]; PHR (Q6F6A2) (subspecies Oryza sativa japonica, strains Sasanishiki, Norin 1, and Surjamkhi) [Iwamatsu 2008]; PHR (Q6F6A2) [Teranishi 2008, Vechtomova 2020]; PHR (Q6F6A2) (cultivar Sasanishiki) [Hitomi 2012]; PHR (Q6F6A2) (subsp. japonica, gene phr) [Teranishi 2013]
Reaction and mechanism in Oryza sativa Japonica Group: cyclobutadipyrimidine (in DNA) = 2 pyrimidine residues (in DNA) (substrate/cofactor binding and reaction mechanism, catalytic active site Met397, overview) [Hitomi 2012]
Natural substrates and products in Oryza sativa Japonica Group: cyclobutadipyrimidine in DNA -> pyrimidine residues in DNA (the enzyme is one of the main factors determining UVB sensitivity in Oryza sativa. Cultivar Sasanishiki is resistant to the damaging effects of UVB while cultivar Norin 1 is less resistant. Amino acid position 126 is Arg in cultivar Norin 1 and Gln in cultivar Sasanishiki. The single amino acid alteration from Gln to Arg leads to a deficit of CPD photolyase activity) [Teranishi 2004]; the native rice CPD photolyase is phosphorylated, whereas the Escherichia coli-expressed rice CPD photolyase is not [Teranishi 2008]; cyclobutadipyrimidine (in DNA) -> 2 pyrimidine residues (in DNA) [Vechtomova 2020]
Substrates and products in Oryza sativa Japonica Group: cyclobutadipyrimidine in DNA -> pyrimidine residues in DNA [Iwamatsu 2008, Teranishi 2008]
Cofactors in Oryza sativa Japonica Group: FAD [Iwamatsu 2008, Teranishi 2008, Vechtomova 2020]; FAD (the C-terminal domain frames a concave pocket that holds the FAD cofactor in the U-shaped conformation. The U-shaped FAD is positioned with the isoalloxazine ring buried and the adenine ring solvent-exposed beneath the substrate binding pocket. A salt bridge (Arg396 to Asp427) across the isoalloxazine ring orients the guanidinium to stabilize a semiquinone radical at the C4a position. Cofactor binding and interactions with the enzyme, overview) [Hitomi 2012]
Function in Oryza sativa Japonica Group: evolution (the PHR/CRY family consists of two major classes, class I and class II, the enzyme from rice belongs to class II) [Hitomi 2012]; structure-activity relationships in class II PHRs, overview. Structural comparisons with prokaryotic class I CPD PHRs identify differences in the binding site for UV-damaged DNA substrate [Hitomi 2012]; evolution (the full-length amino acid sequence of CPD photolyase from Oryza sativa cv. Sasanishiki compared with that of the Oryza meridionalis strains shows several amino acid differences, strain W1299 has the alterations F114L, Q126R, I250M, D258H, F260Y, C305R, V313I, Q367H, Y434F and P495L, and strain W1626 P13S, Q126R and T416P) [Teranishi 2013]; physiological function (in plants, CPD photolyase activity is a crucial factor for determining UVB sensitivity) [Teranishi 2013]; physiological function (the enzyme repairs DNA damage caused by UV-B radiation by exposure to UV-A/blue light simultaneously or subsequently) [Vechtomova 2020]
Localisation in Oryza sativa Japonica Group: chloroplast (contains a relatively high proportion of the phosphorylated CPD photolyase) [Teranishi 2013]; mitochondrion (contains a high proportion of unphosphorylated CPD photolyase) [Teranishi 2013]; phosphorylation of CPD photolyase is involved in the translocation of this enzyme to organelles [Teranishi 2013]; nucleus (contains a relatively high proportion of the phosphorylated CPD photolyase) [Teranishi 2013]
Source tissue in Oryza sativa Japonica Group: leaf [Iwamatsu 2008, Teranishi 2008, Teranishi 2013]
Post-translational modification in Oryza sativa Japonica Group: phosphoprotein (the native rice CPD photolyase is phosphorylated, whereas the Escherichia coli-expressed rice CPD photolyase is not) [Teranishi 2008]; phosphoprotein (the enzyme is phosphorylated at Ser7. Residues Ser5, Ser84, Ser 267, Ser494, Ser504, and Thr115 are no phorphorylation sites. Phosphorylation of CPD photolyase is involved in the translocation of the enzyme to organelles) [Teranishi 2013]
Variants in Oryza sativa Japonica Group: Q126R (the mutation leads to a reduction of enzymatic activity) [Iwamatsu 2008]; Q296H (the mutation leads to a reduction of enzymatic activity) [Iwamatsu 2008]; S267A (site-directed mutagenesis, the mutant enzyme is phosphorylated) [Teranishi 2013]; S494A (site-directed mutagenesis, the mutant enzyme is phosphorylated) [Teranishi 2013]; S504A (site-directed mutagenesis, the mutant enzyme is phosphorylated) [Teranishi 2013]; S5A (site-directed mutagenesis, the mutant enzyme is phosphorylated) [Teranishi 2013]; S7A (site-directed mutagenesis, the mutant enzyme is not phosphorylated) [Teranishi 2013]; S84A (site-directed mutagenesis, the mutant enzyme is phosphorylated) [Teranishi 2013]; T115A (site-directed mutagenesis, the mutant enzyme is phosphorylated) [Teranishi 2013]
Subunits in Oryza sativa Japonica Group: x * 56000, SDS-PAGE [Teranishi 2008]; x * 54000, unphosphorylated enzyme, SDS-PAGE, x * 56000, phosphorylated enzyme, SDS-PAGE [Teranishi 2013]
Molecular weight in Oryza sativa Japonica Group: 54000 Da (purified native unphosphorylated CPD photolyase bound to CPD-containing DNA conjugated to magnetic beads and then released by blue-light irradiation, SDS-PAGE) [Teranishi 2008]; 55000 Da (unphosphorylated recombinant enzyme, SDS-PAGE) [Teranishi 2008]; 56000 Da (purified native phosphorylated CPD photolyase bound to CPD-containing DNA conjugated to magnetic beads and then released by blue-light irradiation, SDS-PAGE) [Teranishi 2008]; 54000 Da (x * 54000, unphosphorylated enzyme, SDS-PAGE, x * 56000, phosphorylated enzyme, SDS-PAGE) [Teranishi 2013]; 56000 Da (x * 54000, unphosphorylated enzyme, SDS-PAGE, x * 56000, phosphorylated enzyme, SDS-PAGE) [Teranishi 2013]
Crystal structure in Oryza sativa Japonica Group: purified recombinant detagged enzyme, hanging drop vapor diffusion method, protein in 50 mM Tris-HCl (pH 8.0), 50 mM NaCl, 1 mM DTT, and 5% glycerol is mixed with 100 mM sodium cacodylate, pH 6.5, 200 mM ammonium sulfate, and 30% w/v PEG 8000 for crystal form I, and with 32% w/v PEG 4000, 5% urea, 100 mM imidazole/malate, pH 7.4 for crystal form II, 4°C, X-ray diffraction structure determination and analysis at 1.7 A resolution [Hitomi 2012]
Cloning in Oryza sativa Japonica Group: expressed in Escherichia coli, the purified native rice CPD photolyase has significantly higher CPD photorepair activity than the Escherichia coli-expressed CPD photolyase, the structure of the native rice CPD photolyase differs significantly from that of the Escherichia coli-expressed rice CPD photolyase, and the structural modification of the native CPD photolyase leads to higher activity [Teranishi 2008]; recombinant expression of GST-tagged enzyme [Hitomi 2012]; gene phr, expression of wild-type and mutant enzymes from vector pTD1 vector by in vitro translation using a cell-free insect system [Teranishi 2013]
Purification in Oryza sativa Japonica Group: ammonium sulfate fractionation, UNO-Q12 column chromatography, and heparin affinity column chromatography, the purified native rice CPD photolyase has significantly higher CPD photorepair activity than the Escherichia coli-expressed CPD photolyase [Teranishi 2008]; recombinant GST-tagged enzyme, the GST is cleaved by treatment with thrombin at 25°C for 2 h and removed by using a heparin column [Hitomi 2012]; native enzyme from leaves, purification under dim red light, by UV-damaged DNA affinity batch method and dialysis [Teranishi 2013]
Names used in Oryza sativa Japonica Group: CPD photolyase [Teranishi 2004, Iwamatsu 2008, Teranishi 2013, Vechtomova 2020]; cyclobutane pyrimidine dimer photolyase [Iwamatsu 2008, Teranishi 2008, Teranishi 2013, Vechtomova 2020]; CPD photolyase (absorbs blue/UVA light as an energy source to monomerize dimers) [Teranishi 2008]; CPD2PHR [Hitomi 2012]; eukaryotic Class II CPD PHR [Hitomi 2012]; eukaryotic class II cyclobutane pyrimidine dimer photolyase [Hitomi 2012]; PHR [Hitomi 2012, Vechtomova 2020]; DNA photolyase [Vechtomova 2020]

Protein in Chrysodeixis chalcites nucleopolyhedrovirus: studied in [van Oers 2008, Xu 2008b, Xu 2010a]; possesses two phr genes named Cc-phr1 and Cc-phr2, which share 45% identity at the amino acid level. Cc-phr1 shows no activity [Biernat 2011]; 2 photolyase-like genes phr1 and phr2 [Biernat 2012]; ORF-72 phr-2 (Q4KT08) [Vechtomova 2020]
Natural substrates and products in Chrysodeixis chalcites nucleopolyhedrovirus: PHR1 and PHR2 are able to bind the CLOCK protein, a transcription activator controlling the molecular circadian clock. But only for PHR2, the physical interaction with CLOCK represses CLOCK/BMAL1-driven transcription, binding of photolyase per se is not sufficient to inhibit the CLOCK/BMAL1 heterodimer [Biernat 2012]; cyclobutadipyrimidine (in DNA) -> 2 pyrimidine residues (in DNA) [Vechtomova 2020]
Substrates and products in Chrysodeixis chalcites nucleopolyhedrovirus: cyclobutadipyrimidine in DNA -> pyrimidine residues in DNA [van Oers 2008, Xu 2008b]; CPD-photolyase binds 8-hydroxy-7,8-didemethyl-5-deazariboflavin which is an antenna chromophore present in various photolyases [van Oers 2008]
Cofactors in Chrysodeixis chalcites nucleopolyhedrovirus: 5,10-methenyltetrahydrofolate [van Oers 2008, Biernat 2012]; FAD [van Oers 2008, Xu 2008b, Biernat 2012, Vechtomova 2020]
Function in Chrysodeixis chalcites nucleopolyhedrovirus: physiological function (PHR2 protein plays a role in baculovirus DNA repair) [Xu 2010a]; physiological function (the Cc-phr2 gene product can complement an Escherichia coli photolyase deficiency and can repair T-T dimers in vitro, showing that the Cc-PHR2 protein has photolyase activity) [Biernat 2011]; physiological function (photolyases use visible light to repair ultraviolet-induced DNA damage. PHR2 binds the CLOCK protein and represses CLOCK/BMAL1-driven transcription, it also affects the oscillation of immortalized mouse embryonic fibroblasts, suggesting that PHR2 can regulate the molecular circadian clock) [Biernat 2012]; physiological function (the enzyme repairs DNA damage caused by UV-B radiation by exposure to UV-A/blue light simultaneously or subsequently) [Vechtomova 2020]
Localisation in Chrysodeixis chalcites nucleopolyhedrovirus: cytoplasm (non-fused PHR1-EGFP is distributed homogeneously over the cytoplasm and the nucleus at all time points analysed, as shown for 96 h post-transfection. PHR2-EGFP fusion protein is distributed over the cytoplasm and nucleus but, over time, it becomes localized predominantly in the nucleus) [Xu 2010a]; both PHR-EGFP fusion proteins strongly colocalize with chromosomes and spindle, aster and midbody structures during host-cell mitosis. When PHR2-EGFP-transfected cells are superinfected with Autographa californica multiplenucleocapsid NPV, the protein colocalizes with virogenic stroma, the replication factories of baculovirus DNA [Xu 2010a]; nucleus (PHR1-EGFP fusion is localized predominantly in the nucleus from 28 h until 120 h post-transfection. Non-fused PHR1-EGFP is distributed homogeneously over the cytoplasm and the nucleus at all time points analysed, as shown for 96 h post-transfection. In the early phase of Autographa californica multiplenucleocapsid NPV infection (4 h post-infection), the PHR1-EGFP fusion protein shows a nuclear localization similar to that at 28 h post-transfection without infection. At 24 h post infection, when virogenic stroma appears in the centre of the nucleus of infected cells, fluorescence is present uniformly in the cytoplasm as well as in the nucleus. At 48 and 72 h post-transfection, many viral occlusion bodies or polyhedra are seen in the nucleus of infected cells and fluorescence is seen in both the cytoplasm and nucleus. PHR2-EGFP fusion protein is distributed over the cytoplasm and nucleus but, over time, it becomes localized predominantly in the nucleus. Early after transfection, non-fused PHR2 is already present mainly in the nucleus, suggesting that the fusion of PHR2 to EGFP hinders its nuclear import) [Xu 2010a]; nucleus [Biernat 2012]
Source tissue in Chrysodeixis chalcites nucleopolyhedrovirus: PHR1 and PHR2 colocalize with the CLOCK protein [Biernat 2012]
Subunits in Chrysodeixis chalcites nucleopolyhedrovirus: x * 58000, SDS-PAGE [van Oers 2008]
Molecular weight in Chrysodeixis chalcites nucleopolyhedrovirus: 57300 Da (calculated from amino acid sequence) [van Oers 2008]; 58000 Da (SDS-PAGE) [van Oers 2008]; 53000 Da (non-fused PHR2, Western blot analysis) [Xu 2010a]; 83000 Da (PHR2-EGFP fusion protein, Western blot analysis) [Xu 2010a]
Cloning in Chrysodeixis chalcites nucleopolyhedrovirus: expressed in Escherichia coli strain KY29 [van Oers 2008]; phr1 fragment subcloned between the HindIII and BamHI sites located downstream of the Orgyia pseudotsugata multiple NPV immediate early 2 promoter and upstream of the EGFP reporter gene in the vector PIZ-EGFP-N3 to generate PIZ-phr1-EGFP. Coding region of the phr2 gene flanked by EcoRI and BamHI restriction sites amplified and cloned into PIZ-EGFP-N3 between the corresponding restriction sites to give PIZ-phr2-EGFP. Complete ORF of phr2 with stop codon and flanked by EcoRI sites recloned from a phr2-containing pGEM-T Easy vector into the EcoRI site of PIZ/HIS-V5. Expression of phr2-egfp and non-fused phr2 in transfected Trichoplusia ni High Five cells [Xu 2010a]; genes phr1 and phr2, transient expression of C-terminally EGFP-tagged PHR1 and 2 in HEK 293T cells using vector pcDNA3.1, cotransfection with empty vector, Flag-Clock, or Flag-Bmal1 [Biernat 2012]
Purification in Chrysodeixis chalcites nucleopolyhedrovirus: heparin-Sepharose column chromatography, SP-Sepharose column chromatography [van Oers 2008]
Names used in Chrysodeixis chalcites nucleopolyhedrovirus: class II CPD-DNA photolyase [van Oers 2008]; CPD-photolyase [van Oers 2008]; CPD specific photolyase [Xu 2008b]; cyclobutane pyrimidine dimer specific photolyase [Xu 2008b]; DNA photolyase [Xu 2008b, Xu 2010a, Vechtomova 2020]; class II CPD photolyase [Xu 2010a]; CPD photolyase [Xu 2010a, Biernat 2011, Vechtomova 2020]; cyclobutane pyrimidine dimer photolyase [Xu 2010a, Vechtomova 2020]; PHR1 [Xu 2010a, Biernat 2012]; PHR2 [Xu 2010a, Biernat 2012]; Cc-phr2 [Biernat 2011]; photolyase [Biernat 2012]; PHR [Vechtomova 2020]

Protein in Thermus thermophilus: HB27 [Kato 1997]; phr (P61497) [Komori 2001, Ueda 2004, Ueda 2005, Klar 2006, Mueller 2009, Rousseau 2018, Vechtomova 2020]; studied in [Goosen 2008]
Reaction and mechanism in Thermus thermophilus: cyclobutadipyrimidine (in DNA) = 2 pyrimidine residues (in DNA) (mechanism) [Komori 2001]
Natural substrates and products in Thermus thermophilus: cyclobutadipyrimidine in DNA -> 2 pyrimidine residues in DNA [Komori 2001]; cyclobutadipyrimidine (in DNA) -> 2 pyrimidine residues (in DNA) [Rousseau 2018, Vechtomova 2020]
Substrates and products in Thermus thermophilus: cyclobutadipyrimidine in DNA -> pyrimidine residues in DNA [Kato 1997, Goosen 2008]; cyclobutadipyrimidine in DNA -> 2 pyrimidine residues in DNA (repairs cyclobutylpyrimidine dimers by using visible light) [Komori 2001]; cyclobutadipyrimidine in DNA -> pyrimidine residues in DNA (NMR study of repair mechanism of DNA photolyase by FAD-induced paramagnetic relaxation enhancement) [Ueda 2004]; cyclobutadipyrimidine in DNA -> 2 pyrimidine residues in DNA [Klar 2006]; thymine -> ? [Mueller 2009]; enzyme in complex with CPD moiety, molecular docking study [Rousseau 2018]
Cofactors in Thermus thermophilus: FAD (enzyme contains two chromophore cofactors: FAD is a catalytic cofactor which directly contributes to the repair of a pyrimidine-dimer, the other is an unidentified light harvesting cofactor, which absorbs visible light and transfers energy to the catalytic cofactor) [Komori 2001]; FAD [Ueda 2004, Rousseau 2018, Vechtomova 2020]; FMN (increases the light absorption efficiency of the enzyme, direct electron transfer between FMN and the enzyme is not likely to occur. FMN acts as a highly efficient light harvester that gathers light and transfers the energy to FAD) [Ueda 2005]; 7,8-didemethyl-8-hydroxy-5-deazariboflavin (chromophore binding site of Thermus photolyase is reconstited also with 7,8-didemethyl-8-hydroxy-5-deazariboflavin (8-HDF). However, in the genome sequence of Thermus thermophilus it is found that the genes essential for the biosynthesis of 8-HDF are missing) [Klar 2006]; 8-iodoflavin (chromophore binding site of Thermus photolyase is reconstited also with a novel synthetic flavin, 8-iodoflavin) [Klar 2006]; flavin (flavin-mononucleotide (FMN), crystal strucutre analysis reveals the binding of flavin mononucleotide as an antenna chromophore) [Klar 2006]; FADH2 [Goosen 2008]; 8-hydroxy-5-deazariboflavin (photolyase can bind next to the natural cofactor 8-hydroxy-5-deazariboflavin also FMN) [Mueller 2009]; 8-iodo-8-demethylriboflavin [Mueller 2009]; FMN (photolyase can bind next to the natural cofactor 8-hydroxy-5-deazariboflavin also FMN) [Mueller 2009]
Function in Thermus thermophilus: enzyme structure comparisons and molecular modeling, overview. The enzyme from Thermus thermophilus is thermophile. There is a significant adenine-mediated superexchange contribution to the electron transfer repair reaction when CPD is complexed with the photolyases in Anacystis nidulans (mesophile) and in the two extremophiles (Thermus thermophilus and Solfolobus tokodaii) at their physiological temperatures. In contrast, the predominant electron transfer mechanism in the Escherichia coli photolyase at its physiological temperature (37°C) is direct electron transfer, with only about 3% of the strongest electron transfer pathways mediated by adenine. Role of adenine in the CPD repair, adenine flipping [Rousseau 2018]; physiological function (the enzyme repairs DNA damage caused by UV-B radiation by exposure to UV-A/blue light simultaneously or subsequently) [Vechtomova 2020]
Variants in Thermus thermophilus: R46E (R46E mutant which lacks a conserved arginine in the binding site for the antenna chromophore shows no flavin-mononucleotide and discloses an eightfold lower activity at 450 nm (blue light) wheras at 370 nm (UV-A light) its activity is only three times lower than wildtype enzyme) [Klar 2006]
pH optimum in Thermus thermophilus: 7.5 (assay at) [Klar 2006]
Temperature range in Thermus thermophilus: 35-65 °C [Kato 1997]
Crystal structure in Thermus thermophilus: vapor diffusion method, native enzyme and complexed with thymine [Komori 2001]; hexagonal crystals are obtained by the hangingdrop vapor-diffusion method after four days. Coordinates and structure factors of the photolyase-chromophore complexes are deposited in the RCSB protein databank under the accession codes 2J07, 2J08, and 2J09 [Klar 2006]
Cloning in Thermus thermophilus: expression in Escherichia coli [Kato 1997]; cloned in Escherichia coli [Klar 2006]
Purification in Thermus thermophilus: cells are disrupted by an emulsifier, followed by heat treatment for 15 min at 65°C and centrifugation. Supernatant is purified by using a Blue Sepharose CL-6B affinity column. Recombinant photolyase elutes at a concentration of 1 M KCl in an increasing salt gradient. Fraction containing the protein are combined and concentrated by ultrafiltration. Gel filtration chromatography with Sephacryl S200-HR as a final step give an overal yield of 35 mg of purified CPD-photolyase per liter cell culture [Klar 2006]
Application in Thermus thermophilus: biotechnology (it should be possible to perform wavelength tuning of the Thermus photolyase by using artificial flavin chromophores and photolyase variants whose antenna chromophore-binding sites are reengineered by molecular modeling and mutagenesis) [Klar 2006]
Names used in Thermus thermophilus: cyclobutane pyrimidine dimer photolyase [Ueda 2004, Vechtomova 2020]; CPD photolyase [Ueda 2005, Vechtomova 2020]; CPD-photolyase [Klar 2006, Goosen 2008, Mueller 2009]; DNA photolyase [Klar 2006, Vechtomova 2020]; PHR [Goosen 2008, Vechtomova 2020]; CPD-Phr [Mueller 2009]

References:
[Kato 1997] Kato, R.; Hasegawa, K.; Hidaka, Y.; Kuramitsu, S.; Hoshino, T. Characterization of a thermostable DNA photolyase from an extremely thermophilic bacterium, Thermus thermophilus HB27 (1997), J. Bacteriol., 179, 6499-6503.
[Worthington 2003] Worthington, E.N.; Kavakli, I.H.; Berrocal-Tito, G.; Bondo, B.E.; Sancar, A. Purification and characterization of three members of the photolyase/cryptochrome family blue-light photoreceptors from Vibrio cholerae (2003), J. Biol. Chem., 278, 39143-39154.
[Komori 2001] Komori, H.; Masui, R.; Kuramitsu, S.; Yokoyama, S.; Shibata, T.; Inoue, Y.; Miki, K. Crystal structure of thermostable DNA photolyase: pyrimidine-dimer recognition mechanism (2001), Proc. Natl. Acad. Sci. USA, 98, 13560-13565.
[Ueda 2004] Ueda, T.; Kato, A.; Ogawa, Y.; Torizawa, T.; Kuramitsu, S.; Iwai, S.; Terasawa, H.; Shimada, I. NMR study of repair mechanism of DNA photolyase by FAD-induced paramagnetic relaxation enhancement (2004), J. Biol. Chem., 279, 52574-52579.
[Ueda 2005] Ueda, T.; Kato, A.; Kuramitsu, S.; Terasawa, H.; Shimada, I. Identification and characterization of a second chromophore of DNA photolyase from Thermus thermophilus HB27 (2005), J. Biol. Chem., 280, 36237-36243.
[Teranishi 2004] Teranishi, M.; Iwamatsu, Y.; Hidema, J.; Kumagai, T. Ultraviolet-B sensitivities in Japanese lowland rice cultivars: cyclobutane pyrimidine dimer photolyase activity and gene mutation (2004), Plant Cell Physiol., 45, 1848-1856.
[Klar 2006] Klar, T.; Kaiser, G.; Hennecke, U.; Carell, T.; Batschauer, A.; Essen, L.O. Natural and non-natural antenna chromophores in the DNA photolyase from Thermus thermophilus (2006), Chembiochem, 7, 1798-1806.
[Selby 2006] Selby, C.P.; Sancar, A. A cryptochrome/photolyase class of enzymes with single-stranded DNA-specific photolyase activity (2006), Proc. Natl. Acad. Sci. USA, 103, 17696-17700.
[van Oers 2008] van Oers, M.M.; Lampen, M.H.; Bajek, M.I.; Vlak, J.M.; Eker, A.P. Active DNA photolyase encoded by a baculovirus from the insect Chrysodeixis chalcites (2008), DNA Repair, 7, 1309-1318.
[Goosen 2008] Goosen, N.; Moolenaar, G.F. Repair of UV damage in bacteria (2008), DNA Repair, 7, 353-379.
[Iwamatsu 2008] Iwamatsu, Y.; Aoki, C.; Takahashi, M.; Teranishi, M.; Ding, Y.; Sun, C.; Kumagai, T.; Hidema, J. UVB sensitivity and cyclobutane pyrimidine dimer (CPD) photolyase genotypes in cultivated and wild rice species (2008), Photochem. Photobiol. Sci., 7, 311-320.
[Teranishi 2008] Teranishi, M.; Nakamura, K.; Morioka, H.; Yamamoto, K.; Hidema, J. The native cyclobutane pyrimidine dimer photolyase of rice is phosphorylated (2008), Plant Physiol., 146, 1941-1951.
[Xu 2008b] Xu, F.; Vlak, J.M.; van Oers, M.M. Conservation of DNA photolyase genes in group II nucleopolyhedroviruses infecting plusiine insects (2008), Virus Res., 136, 58-64.
[Mueller 2009] Mueller, M.; Carell, T. Structural biology of DNA photolyases and cryptochromes (2009), Curr. Opin. Struct. Biol., 19, 277-285.
[Xu 2010a] Xu, F.; Vlak, J.M.; Eker, A.P.; van Oers, M.M. DNA photolyases of Chrysodeixis chalcites nucleopolyhedrovirus are targeted to the nucleus and interact with chromosomes and mitotic spindle structures (2010), J. Gen. Virol., 91, 907-914.
[Sokolowsky 2010] Sokolowsky, K.; Newton, M.; Lucero, C.; Wertheim, B.; Freedman, J.; Cortazar, F.; Czochor, J.; Schelvis, J.P.; Gindt, Y.M. Spectroscopic and Thermodynamic Comparisons of Escherichia coli DNA Photolyase and Vibrio cholerae Cryptochrome 1 (2010), J. Phys. Chem. B, 114, 7121-7130.
[Biernat 2011] Biernat, M.A.; Ros, V.I.; Vlak, J.M.; van Oers, M.M. Baculovirus cyclobutane pyrimidine dimer photolyases show a close relationship with lepidopteran host homologues (2011), Insect Mol. Biol., 20, 457-464.
[Hitomi 2012] Hitomi, K.; Arvai, A.S.; Yamamoto, J.; Hitomi, C.; Teranishi, M.; Hirouchi, T.; Yamamoto, K.; Iwai, S.; Tainer, J.A.; Hidema, J.; Getzoff, E.D. Eukaryotic class II cyclobutane pyrimidine dimer photolyase structure reveals basis for improved ultraviolet tolerance in plants (2012), J. Biol. Chem., 287, 12060-12069.
[Biernat 2012] Biernat, M.A.; Eker, A.P.; van Oers, M.M.; Vlak, J.M.; van der Horst, G.T.; Chaves, I. A baculovirus photolyase with DNA repair activity and circadian clock regulatory function (2012), J. Biol. Rhythms, 27, 3-11.
[Azizoglu 2013] Azizoglu, S.; Kizilel, R.; Marusic, M.; Kavakli, I.H.; Erman, B.; Kizilel, S. Computational and experimental investigation of DNA repair protein photolyase interactions with low molecular weight drugs (2013), J. Mol. Recognit., 26, 297-307.
[Teranishi 2013] Teranishi, M.; Nakamura, K.; Furukawa, H.; Hidema, J. Identification of a phosphorylation site in cyclobutane pyrimidine dimer photolyase of rice (2013), Plant Physiol. Biochem., 63, 24-29.
[Rousseau 2018] Rousseau, B.J.G.; Shafei, S.; Migliore, A.; Stanley, R.J.; Beratan, D.N. Determinants of photolyases DNA repair mechanism in Mesophiles and Extremophiles (2018), J. Am. Chem. Soc., 140, 2853-2861 .
[Kavakli 2017] Kavakli, I.H.; Baris, I.; Tardu, M.; Guel, S.; Oener, H.; Cal, S.; Bulut, S.; Yarparvar, D.; Berkel, C.; Ustaoglu, P.; Aydin, C. The photolyase/cryptochrome family of proteins as DNA repair enzymes and transcriptional repressors (2017), Photochem. Photobiol., 93, 93-103 .
[Vechtomova 2020] Vechtomova, Y.L.; Telegina, T.A.; Kritsky, M.S. Evolution of proteins of the DNA photolyase/cryptochrome family (2020), Biochemistry, 85, S131-S153.